Adenosine Triphosphate (part 7 of 8)
Homo sapiens, Comparative Toxicogenomics Database, MeSH D000255

- Nicotine promotes the reaction [[Lipopolysaccharides co-treated with Adenosine Triphosphate] results in increased cellular metabolic process], in A549 Cells (PMID 35131329)
- Nicotine promotes the reaction [[Lipopolysaccharides co-treated with Adenosine Triphosphate] results in increased cellular metabolic process], in Lung, Cell Line, Tumor (PMID 35131329)
- [Paraquat results in decreased cellular metabolic process] which results in decreased abundance of Adenosine Triphosphate, in Hepatocytes, Spheroids, Cellular (PMID 34681664)
- [Tartrazine results in increased cellular metabolic process] which results in increased abundance of Adenosine Triphosphate, in Hepatocytes, Spheroids, Cellular (PMID 34681664)
- [Testosterone affects cellular metabolic process] which results in increased abundance of Adenosine Triphosphate, in Prostate, Epithelial Cells, Spheroids, Cellular (PMID 34719554)
- [Triclosan results in decreased cellular metabolic process] which results in decreased abundance of Adenosine Triphosphate, in Hepatocytes, Spheroids, Cellular (PMID 34681664)
- [bisphenol AF results in decreased cellular respiration] which results in decreased abundance of Adenosine Triphosphate, in Hep G2 Cells, Mitochondria (PMID 37094511)
- Adenosine Triphosphate promotes the reaction [Cesium-137 results in increased cellular response to gamma radiation], in Bronchi, Epithelial Cells, Cell Line, Transformed (PMID 32941855)
- Adenosine Triphosphate promotes the reaction [Cesium-137 results in increased cellular response to gamma radiation], in A549 Cells (PMID 32941855)
- Adenosine Triphosphate deficiency inhibits the reaction [[Sodium Chloride deficiency results in increased chloride transmembrane transport] which results in increased cell volume homeostasis], in Hepatocytes, Cells, Cultured (PMID 10952234)
- [Adenosine Triphosphate results in increased chloride transmembrane transport] which results in increased cell volume homeostasis, in Hepatocytes, Cells, Cultured (PMID 10952234)
- [Lipopolysaccharides co-treated with Adenosine Triphosphate] affects cell volume homeostasis, in THP-1 Cells, Macrophages (PMID 34217685)
- Luteolin inhibits the reaction [[Lipopolysaccharides co-treated with Adenosine Triphosphate] affects cell volume homeostasis], in THP-1 Cells, Macrophages (PMID 34217685)
- 5-nitro-2-(3-phenylpropylamino)benzoic acid inhibits the reaction [Adenosine Triphosphate results in increased chloride transmembrane transport], in Nasopharynx, Cell Line, Tumor (PMID 21792908)
- 6-t-butyl-2-(furan-2-carboxamido)-4,5,6,7-tetrahydrobenzo(b)thiophene-3-carboxylic acid inhibits the reaction [Adenosine Triphosphate results in increased chloride transmembrane transport], in HT29 Cells (PMID 33872679)
- Adenosine Triphosphate deficiency inhibits the reaction [Sodium Chloride deficiency results in increased chloride transmembrane transport], in Hepatocytes, Cells, Cultured (PMID 10952234)
- Adenosine Triphosphate inhibits the reaction [gadolinium chloride results in decreased chloride transmembrane transport], in Nasopharynx, Cell Line, Tumor (PMID 21792908)
- Adenosine Triphosphate results in decreased chloride transmembrane transport, in Nasopharynx, Cell Line, Tumor (PMID 21792908)
- Adenosine Triphosphate results in increased chloride transmembrane transport, in Nasopharynx, Cell Line, Tumor (PMID 21792908)
- Adenosine Triphosphate results in increased chloride transmembrane transport, in Hepatocytes, Cells, Cultured (PMID 10952234)
- Adenosine Triphosphate results in increased chloride transmembrane transport, in Thyroid Gland, Cell Line (PMID 33872679)
- Adenosine Triphosphate results in increased chloride transmembrane transport, in HT29 Cells (PMID 33872679)
- CLCN3 protein promotes the reaction [Adenosine Triphosphate results in increased chloride transmembrane transport], in Nasopharynx, Cell Line, Tumor (PMID 21792908)
- Mannitol inhibits the reaction [Adenosine Triphosphate results in increased chloride transmembrane transport], in Nasopharynx, Cell Line, Tumor (PMID 21792908)
- Nimodipine inhibits the reaction [Adenosine Triphosphate results in increased chloride transmembrane transport], in Thyroid Gland, Cell Line (PMID 33872679)
- Nimodipine inhibits the reaction [Adenosine Triphosphate results in increased chloride transmembrane transport], in HT29 Cells (PMID 33872679)
- T16AInh-A01 inhibits the reaction [Adenosine Triphosphate results in increased chloride transmembrane transport], in Thyroid Gland, Cell Line (PMID 33872679)
- Verapamil inhibits the reaction [Nimodipine inhibits the reaction [Adenosine Triphosphate results in increased chloride transmembrane transport]], in HT29 Cells (PMID 33872679)
- diphenyleneiodonium promotes the reaction [[Hemin results in decreased energy homeostasis] which results in decreased abundance of Adenosine Triphosphate], in HL-60 Cells (PMID 31356851)
- diphenyleneiodonium promotes the reaction [N-methyl-4-aminoantipyrine promotes the reaction [[Hemin results in decreased energy homeostasis] which results in decreased abundance of Adenosine Triphosphate]], in HL-60 Cells (PMID 31356851)
- [Hemin results in decreased energy homeostasis] which results in decreased abundance of Adenosine Triphosphate, in HL-60 Cells (PMID 31356851)
- N-methyl-4-aminoantipyrine promotes the reaction [[Hemin results in decreased energy homeostasis] which results in decreased abundance of Adenosine Triphosphate], in HL-60 Cells (PMID 31356851)
- zinc protoporphyrin promotes the reaction [[Hemin results in decreased energy homeostasis] which results in decreased abundance of Adenosine Triphosphate], in HL-60 Cells (PMID 31356851)
- zinc protoporphyrin promotes the reaction [N-methyl-4-aminoantipyrine promotes the reaction [[Hemin results in decreased energy homeostasis] which results in decreased abundance of Adenosine Triphosphate]], in HL-60 Cells (PMID 31356851)
- [Adenosine Triphosphate co-treated with lipopolysaccharide, Escherichia coli O111 B4] affects glucose metabolic process, in THP-1 Cells (PMID 37001609)
- [[Adenosine Triphosphate co-treated with lipopolysaccharide, Escherichia coli O111 B4] affects glucose metabolic process] which results in increased abundance of Glucose, in THP-1 Cells (PMID 37001609)
- [Adenosine Triphosphate co-treated with lipopolysaccharide, Escherichia coli O111 B4 co-treated with hydroxysafflor yellow A] affects glucose metabolic process, in THP-1 Cells (PMID 37001609)
- [[Adenosine Triphosphate co-treated with lipopolysaccharide, Escherichia coli O111 B4 co-treated with hydroxysafflor yellow A] affects glucose metabolic process] which results in increased abundance of Glucose, in THP-1 Cells (PMID 37001609)
- Deoxyglucose affects the reaction [TXNIP protein affects the reaction [[Glycation End Products, Advanced results in decreased glycolytic process] which results in decreased abundance of Adenosine Triphosphate]], in Nucleus Pulposus, Cells, Cultured (PMID 37632267)
- [Glycation End Products, Advanced results in decreased glycolytic process] which results in decreased abundance of Adenosine Triphosphate, in Nucleus Pulposus, Cells, Cultured (PMID 37632267)
- TXNIP protein affects the reaction [[Glycation End Products, Advanced results in decreased glycolytic process] which results in decreased abundance of Adenosine Triphosphate], in Nucleus Pulposus, Cells, Cultured (PMID 37632267)
- [TXNIP protein results in decreased glycolytic process] which results in decreased abundance of Adenosine Triphosphate, in Nucleus Pulposus, Cells, Cultured (PMID 37632267)
- [Adenosine Triphosphate co-treated with lipopolysaccharide, Escherichia coli O111 B4] affects lactate metabolic process, in THP-1 Cells (PMID 37001609)
- [[Adenosine Triphosphate co-treated with lipopolysaccharide, Escherichia coli O111 B4] affects lactate metabolic process] which results in increased abundance of Lactic Acid, in THP-1 Cells (PMID 37001609)
- [Adenosine Triphosphate co-treated with lipopolysaccharide, Escherichia coli O111 B4 co-treated with hydroxysafflor yellow A] affects lactate metabolic process, in THP-1 Cells (PMID 37001609)
- [[Adenosine Triphosphate co-treated with lipopolysaccharide, Escherichia coli O111 B4 co-treated with hydroxysafflor yellow A] affects lactate metabolic process] which results in increased abundance of Lactic Acid, in THP-1 Cells (PMID 37001609)
- Adenosine Triphosphate results in increased metal ion transport, in Erythrocytes, Cell Membrane (PMID 28721440)
- [Adenosine Triphosphate results in increased metal ion transport] which results in increased transport of Calcium, in Erythrocytes, Cell Membrane (PMID 28721440)
- [Adenosine Triphosphate results in increased metal ion transport] which results in increased transport of Cobalt, in Erythrocytes, Cell Membrane (PMID 28721440)
- [Adenosine Triphosphate results in increased metal ion transport] which results in increased transport of Lead, in Erythrocytes, Cell Membrane (PMID 28721440)
- [Adenosine Triphosphate results in increased metal ion transport] which results in increased transport of Strontium, in Erythrocytes, Cell Membrane (PMID 28721440)
- 2-aminoethoxydiphenyl borate affects the reaction [Adenosine Triphosphate affects mitochondrial calcium ion homeostasis], in HeLa Cells, Mitochondria (PMID 34453993)
- 2-aminoethoxydiphenyl borate affects the reaction [Adenosine Triphosphate affects mitochondrial calcium ion homeostasis], in U937 Cells, Mitochondria (PMID 34453993)
- Adenosine Triphosphate affects mitochondrial calcium ion homeostasis, in HeLa Cells, Mitochondria (PMID 34453993)
- Adenosine Triphosphate affects mitochondrial calcium ion homeostasis, in U937 Cells, Mitochondria (PMID 34453993)
- Ru 360 affects the reaction [Adenosine Triphosphate affects mitochondrial calcium ion homeostasis], in HeLa Cells, Mitochondria (PMID 34453993)
- Ru 360 affects the reaction [Adenosine Triphosphate affects mitochondrial calcium ion homeostasis], in U937 Cells, Mitochondria (PMID 34453993)
- Ryanodine affects the reaction [Adenosine Triphosphate affects mitochondrial calcium ion homeostasis], in U937 Cells, Mitochondria (PMID 34453993)
- Adenosine Triphosphate inhibits the reaction [Cesium-137 results in increased mitotic G2 DNA damage checkpoint signaling], in Bronchi, Epithelial Cells, Cell Line, Transformed (PMID 32941855)
- Adenosine Triphosphate results in increased monoatomic ion transport, in HEK293 Cells (PMID 19783864)
- Adenosine Triphosphate inhibits the reaction [Cesium-137 results in increased negative regulation of cell population proliferation], in Bronchi, Epithelial Cells, Cell Line, Transformed (PMID 32941855)
- AZ10606120 inhibits the reaction [Adenosine Triphosphate inhibits the reaction [Cesium-137 results in increased negative regulation of cell population proliferation]], in Bronchi, Epithelial Cells, Cell Line, Transformed (PMID 32941855)
- U 0126 inhibits the reaction [Adenosine Triphosphate inhibits the reaction [Cesium-137 results in increased negative regulation of cell population proliferation]], in Bronchi, Epithelial Cells, Cell Line, Transformed (PMID 32941855)
- [Aerosols results in increased negative regulation of mitochondrial ATP synthesis coupled electron transport] which results in decreased abundance of Adenosine Triphosphate, in Bronchi, Epithelial Cells, Cell Line (PMID 29448087)
- [Tobacco Smoke Pollution results in increased negative regulation of mitochondrial ATP synthesis coupled electron transport] which results in decreased abundance of Adenosine Triphosphate, in Bronchi, Epithelial Cells, Cell Line (PMID 29448087)
- Adenosine Triphosphate results in increased neuronal action potential, in Mesencephalon, Neural Stem Cells, Cell Line (PMID 33269408)
- Adenosine Triphosphate promotes the reaction [tert-Butylhydroperoxide results in increased nucleic acid phosphodiester bond hydrolysis], in U937 Cells (PMID 9511736)
- Ruthenium Red inhibits the reaction [Adenosine Triphosphate promotes the reaction [tert-Butylhydroperoxide results in increased nucleic acid phosphodiester bond hydrolysis]], in U937 Cells (PMID 9511736)
- Ryanodine inhibits the reaction [Adenosine Triphosphate promotes the reaction [tert-Butylhydroperoxide results in increased nucleic acid phosphodiester bond hydrolysis]], in U937 Cells (PMID 9511736)
- [[Lipopolysaccharides co-treated with Adenosine Triphosphate] results in increased pyroptosis] which affects plasma membrane organization, in Nasopharynx, Cell Line, Tumor, Cell Membrane (PMID 31993881)
- [15-Hydroxy-11 alpha,9 alpha-(epoxymethano)prosta-5,13-dienoic Acid results in increased platelet activation] which results in increased secretion of Adenosine Triphosphate, in Blood Platelets (PMID 35288162)
- 2,4,3',5'-tetramethoxystilbene inhibits the reaction [[alanyl-tyrosyl-prolyl-glycyl-lysyl-phenylalanine results in increased platelet activation] which results in increased secretion of Adenosine Triphosphate], in Blood Platelets (PMID 35288162)
- [alanyl-tyrosyl-prolyl-glycyl-lysyl-phenylalanine results in increased platelet activation] which results in increased secretion of Adenosine Triphosphate, in Blood Platelets (PMID 35288162)
- [PAR-1-activating peptide results in increased platelet activation] which results in increased secretion of Adenosine Triphosphate, in Blood Platelets (PMID 35288162)
- [Adenosine Diphosphate results in increased platelet degranulation] which results in increased secretion of Adenosine Triphosphate, in Blood Platelets, Cells, Cultured (PMID 22273509)
- Benzoic Acid analog inhibits the reaction [[Adenosine Diphosphate results in increased platelet degranulation] which results in increased secretion of Adenosine Triphosphate], in Blood Platelets (PMID 22273509)
- Adenosine Triphosphate results in increased pore-forming activity, in HEK293 Cells (PMID 27481062)
- [Adenosine Triphosphate results in increased pore-forming activity] which results in increased uptake of YO-PRO 1, in HEK293 Cells (PMID 27481062)
- ZINC09315614 inhibits the reaction [[Adenosine Triphosphate results in increased pore-forming activity] which results in increased uptake of YO-PRO 1], in HEK293 Cells (PMID 27481062)
- Adenosine Triphosphate inhibits the reaction [Arsenates inhibits the reaction [[Calcium results in increased positive regulation of ATPase-coupled calcium transmembrane transporter activity] which results in increased chemical synthesis of Adenosine Triphosphate]], in Blood Platelets, Intracellular Membranes (PMID 7673132)
- Arsenates inhibits the reaction [[Calcium results in increased positive regulation of ATPase-coupled calcium transmembrane transporter activity] which results in increased chemical synthesis of Adenosine Triphosphate], in Blood Platelets, Intracellular Membranes (PMID 7673132)
- Calcium inhibits the reaction [Arsenates inhibits the reaction [[Calcium results in increased positive regulation of ATPase-coupled calcium transmembrane transporter activity] which results in increased chemical synthesis of Adenosine Triphosphate]], in Blood Platelets, Intracellular Membranes (PMID 7673132)
- [Calcium results in increased positive regulation of ATPase-coupled calcium transmembrane transporter activity] which results in increased chemical synthesis of Adenosine Triphosphate, in Blood Platelets, Intracellular Membranes (PMID 7673132)
- Thapsigargin inhibits the reaction [Arsenates inhibits the reaction [[Calcium results in increased positive regulation of ATPase-coupled calcium transmembrane transporter activity] which results in increased chemical synthesis of Adenosine Triphosphate]], in Blood Platelets, Intracellular Membranes (PMID 7673132)
- Trifluoperazine inhibits the reaction [[Calcium results in increased positive regulation of ATPase-coupled calcium transmembrane transporter activity] which results in increased chemical synthesis of Adenosine Triphosphate], in Blood Platelets, Intracellular Membranes (PMID 7673132)
- [Acetaminophen results in decreased positive regulation of ATP biosynthetic process] which results in decreased abundance of Adenosine Triphosphate, in Hepatocytes, Cell Line, Tumor (PMID 26739624)
- AICA ribonucleotide inhibits the reaction [[Acetaminophen results in decreased positive regulation of ATP biosynthetic process] which results in decreased abundance of Adenosine Triphosphate], in Hepatocytes, Cell Line, Tumor (PMID 26739624)
- Chlormethiazole inhibits the reaction [[Acetaminophen results in decreased positive regulation of ATP biosynthetic process] which results in decreased abundance of Adenosine Triphosphate], in Hepatocytes, Cell Line, Tumor (PMID 26739624)
- Metformin inhibits the reaction [[Acetaminophen results in decreased positive regulation of ATP biosynthetic process] which results in decreased abundance of Adenosine Triphosphate], in Hepatocytes, Cell Line, Tumor (PMID 26739624)
- stearic acid promotes the reaction [[Acetaminophen results in decreased positive regulation of ATP biosynthetic process] which results in decreased abundance of Adenosine Triphosphate], in Hepatocytes, Cell Line, Tumor (PMID 26739624)
- [stearic acid results in decreased positive regulation of ATP biosynthetic process] which results in decreased abundance of Adenosine Triphosphate, in Hepatocytes, Cell Line, Tumor (PMID 26739624)
- [Dimethyl Sulfoxide results in increased positive regulation of ATP metabolic process] which results in increased abundance of Adenosine Triphosphate, in Bronchi, Epithelial Cells, Cell Line (PMID 29448087)
- [Hydrogen Peroxide results in increased positive regulation of ATP metabolic process] which results in decreased abundance of Adenosine Triphosphate, in Human Umbilical Vein Endothelial Cells (PMID 18239155)
- PARP1 protein promotes the reaction [[Hydrogen Peroxide results in increased positive regulation of ATP metabolic process] which results in decreased abundance of Adenosine Triphosphate], in Human Umbilical Vein Endothelial Cells (PMID 18239155)
- Acetylcysteine inhibits the reaction [[usnic acid results in increased positive regulation of cell death] which results in decreased abundance of Adenosine Triphosphate], in Hep G2 Cells (PMID 27369375)
- Adenosine Triphosphate inhibits the reaction [4-(2-(indol-3-yl)vinyl)-1-methylpyridinium results in increased positive regulation of cell death], in Cell Line, Tumor (PMID 29069523)
- [Adenosine Triphosphate results in increased activity of P2RX7 protein] which results in increased positive regulation of cell death, in HEK293 Cells (PMID 30545933)
- [aristolochic acid I metabolite results in increased positive regulation of cell death] which results in decreased abundance of Adenosine Triphosphate, in Kidney Tubules, Proximal, Cell Line (PMID 27207664)
- [aristolochic acid I results in increased positive regulation of cell death] which results in decreased abundance of Adenosine Triphosphate, in Kidney Tubules, Proximal, Cell Line (PMID 27207664)
- AZ10606120 inhibits the reaction [[Adenosine Triphosphate results in increased activity of P2RX7 protein] which results in increased positive regulation of cell death], in HEK293 Cells (PMID 30545933)
- [[ginsenoside compound K co-treated with Adenosine Triphosphate] results in increased activity of P2RX4 protein] which results in increased positive regulation of cell death, in HEK293 Cells (PMID 30545933)
- NFE2L2 protein inhibits the reaction [[usnic acid results in increased positive regulation of cell death] which results in decreased abundance of Adenosine Triphosphate], in Hep G2 Cells (PMID 27369375)
- Pentachlorophenol inhibits the reaction [[aristolochic acid I metabolite results in increased positive regulation of cell death] which results in decreased abundance of Adenosine Triphosphate], in Kidney Tubules, Proximal, Cell Line (PMID 27207664)
- Pentachlorophenol inhibits the reaction [[aristolochic acid I results in increased positive regulation of cell death] which results in decreased abundance of Adenosine Triphosphate], in Kidney Tubules, Proximal, Cell Line (PMID 27207664)
- [usnic acid results in increased positive regulation of cell death] which results in decreased abundance of Adenosine Triphosphate, in Hep G2 Cells (PMID 27369375)
- 1,2-bis(2-aminophenoxy)ethane N,N,N',N'-tetraacetic acid acetoxymethyl ester inhibits the reaction [[Sodium Chloride deficiency results in increased positive regulation of cell volume] which results in increased secretion of Adenosine Triphosphate], in Hepatocytes, Cells, Cultured (PMID 10952234)
- Adenosine Triphosphate results in increased positive regulation of cell volume, in Nasopharynx, Cell Line, Tumor (PMID 21792908)
- Mannitol inhibits the reaction [Adenosine Triphosphate results in increased positive regulation of cell volume], in Nasopharynx, Cell Line, Tumor (PMID 21792908)
- [Sodium Chloride deficiency results in increased positive regulation of cell volume] which results in increased secretion of Adenosine Triphosphate, in Hepatocytes, Cells, Cultured (PMID 10952234)
- [Adenosine Triphosphate results in increased activity of P2RX4 protein] which results in increased positive regulation of cytosolic calcium ion concentration, in HEK293 Cells (PMID 30545933)
- [Adenosine Triphosphate results in increased activity of P2RX4 protein] which results in increased positive regulation of cytosolic calcium ion concentration, in Astrocytes, Cell Line, Tumor (PMID 30545933)
- Adenosine Triphosphate results in increased positive regulation of cytosolic calcium ion concentration, in Embryo, Mammalian, Kidney, Cell Line (PMID 27226631)
- Adenosine Triphosphate results in increased positive regulation of cytosolic calcium ion concentration, in HT29 Cells (PMID 33872679)
- ginsenoside compound K promotes the reaction [[Adenosine Triphosphate results in increased activity of P2RX4 protein] which results in increased positive regulation of cytosolic calcium ion concentration], in HEK293 Cells (PMID 30545933)
- ginsenoside compound K promotes the reaction [[Adenosine Triphosphate results in increased activity of P2RX4 protein] which results in increased positive regulation of cytosolic calcium ion concentration], in Astrocytes, Cell Line, Tumor (PMID 30545933)
- ginsenoside Rd promotes the reaction [[Adenosine Triphosphate results in increased activity of P2RX4 protein] which results in increased positive regulation of cytosolic calcium ion concentration], in HEK293 Cells (PMID 30545933)
- ginsenoside Rd promotes the reaction [[Adenosine Triphosphate results in increased activity of P2RX4 protein] which results in increased positive regulation of cytosolic calcium ion concentration], in Astrocytes, Cell Line, Tumor (PMID 30545933)
- [lipopolysaccharide, Escherichia coli O111 B4 co-treated with Adenosine Triphosphate] results in increased positive regulation of cytosolic calcium ion concentration, in Hepatic Stellate Cells, Cell Line (PMID 32721574)
- [[lipopolysaccharide, Escherichia coli O111 B4 co-treated with Adenosine Triphosphate] results in increased secretion of Biological Factors] which results in increased positive regulation of cytosolic calcium ion concentration, in Hepatic Stellate Cells, Cell Line (PMID 32721574)
- Nimodipine inhibits the reaction [Adenosine Triphosphate results in increased positive regulation of cytosolic calcium ion concentration], in HT29 Cells (PMID 33872679)
- Adenosine Triphosphate results in increased positive regulation of double-strand break repair, in Bronchi, Epithelial Cells, Cell Line, Transformed, Chromosomes (PMID 32941855)
- [Adenosine Triphosphate results in increased positive regulation of double-strand break repair] inhibits the reaction [Cesium-137 results in increased expression of and affects the localization of H2AX protein modified form], in Bronchi, Epithelial Cells, Cell Line, Transformed, Chromosomes (PMID 32941855)
- [Adenosine Triphosphate results in increased positive regulation of double-strand break repair] inhibits the reaction [Cesium-137 results in increased expression of and affects the localization of TP53BP1 protein], in Bronchi, Epithelial Cells, Cell Line, Transformed, Chromosomes (PMID 32941855)
- AZ10606120 inhibits the reaction [Adenosine Triphosphate results in increased positive regulation of double-strand break repair], in Bronchi, Epithelial Cells, Cell Line, Transformed, Chromosomes (PMID 32941855)
- AZ10606120 inhibits the reaction [[Adenosine Triphosphate results in increased positive regulation of double-strand break repair] inhibits the reaction [Cesium-137 results in increased expression of and affects the localization of H2AX protein modified form]], in Bronchi, Epithelial Cells, Cell Line, Transformed, Chromosomes (PMID 32941855)
- AZ10606120 inhibits the reaction [[Adenosine Triphosphate results in increased positive regulation of double-strand break repair] inhibits the reaction [Cesium-137 results in increased expression of and affects the localization of TP53BP1 protein]], in Bronchi, Epithelial Cells, Cell Line, Transformed, Chromosomes (PMID 32941855)
- U 0126 inhibits the reaction [Adenosine Triphosphate results in increased positive regulation of double-strand break repair], in Bronchi, Epithelial Cells, Cell Line, Transformed, Chromosomes (PMID 32941855)
- U 0126 inhibits the reaction [[Adenosine Triphosphate results in increased positive regulation of double-strand break repair] inhibits the reaction [Cesium-137 results in increased expression of and affects the localization of H2AX protein modified form]], in Bronchi, Epithelial Cells, Cell Line, Transformed, Chromosomes (PMID 32941855)
- U 0126 inhibits the reaction [[Adenosine Triphosphate results in increased positive regulation of double-strand break repair] inhibits the reaction [Cesium-137 results in increased expression of and affects the localization of TP53BP1 protein]], in Bronchi, Epithelial Cells, Cell Line, Transformed, Chromosomes (PMID 32941855)
- [ochratoxin A results in increased positive regulation of glycolytic process] which results in increased abundance of Adenosine Triphosphate, in Gastric Mucosa, Cell Line, Transformed (PMID 32835834)
- [Potassium Dichromate results in increased positive regulation of glycolytic process] which results in increased abundance of Adenosine Triphosphate, in A549 Cells (PMID 32569804)
- [Lipopolysaccharides co-treated with Adenosine Triphosphate] affects positive regulation of interleukin-18 production, in Macrophages, Cell Line (PMID 24149798)
- Resveratrol promotes the reaction [[Lipopolysaccharides co-treated with Adenosine Triphosphate] affects positive regulation of interleukin-18 production], in Macrophages, Cell Line (PMID 24149798)
- [Lipopolysaccharides co-treated with Adenosine Triphosphate] affects positive regulation of interleukin-1 beta production, in Macrophages, Cell Line (PMID 24149798)
- Resveratrol inhibits the reaction [[Lipopolysaccharides co-treated with Adenosine Triphosphate] affects positive regulation of interleukin-1 beta production], in Macrophages, Cell Line (PMID 24149798)
